Metabolic pathway map indicating the steps of end product formation by L
Transcriptomic and Phenotypic Responses of Listeria monocytogenes Strains Possessing Different Growth Efficiencies under Acidic Conditions   . John P. Bowman, et al. Appl Environ Microbiol. 2010 Jul;76(14):4836-4850. PMC2901733, F6

Metabolic pathway map indicating the steps of end product formation by L. monocytogenes (based on data from the KEGG database). End product compounds that may be formed during the growth of L. monocytogenes are indicated in boxes. Genes coding corresponding enzymes conducting biochemical transformation are indicated. Thick, black-arrowed lines indicate that the expression of gene(s) for the given enzymatic step was increased by SD treatment. Arrowed lines in gray indicate that the expression of gene(s) that was increased by SD treatment for the given enzymatic step was strain dependent (Table ). The dashed line indicates an enzymatic process suppressed by SD treatment; thin lines indicate processes unaffected or only weakly affected by SD treatment. BCAA, branched-chain amino acids.
